Curated chemical-gene interactions, Comparative Toxicogenomics Database
Organism: Xenopus laevis

Interactions in context:
- the compound inhibits the reaction [[6-fluorotestosterone co-treated with Norgestrel] binds to and results in increased activity of AR.L protein] (PMID 33049310)
- the compound binds to and results in increased activity of ESR2.L protein (PMID 33049310)
- the compound binds to and results in increased activity of THRA.L protein (PMID 33049310)

Compound: hydroxyflutamide (MeSH C014290)
